Organism: Homo sapiens
Source: CORUM
Cell line: Neutrophils
Purification: anti tag coimmunoprecipitation; pull down
Reference: PMID 11042204

Subunits (3):
- AKT1 (AKT serine/threonine kinase 1): RAC-alpha serine/threonine-protein kinase
- MAPK14 (mitogen-activated protein kinase 14): Mitogen-activated protein kinase 14
- MAPKAPK2 (MAPK activated protein kinase 2): MAP kinase-activated protein kinase 2

Complex: AKT1-MAPK14-MAPKAPK2 complex
AKT1 is associated with MAPK14, MAPKAPK2, and HSPB1 in neutrophils. HSPB1 dissociates from the complex upon activation.
Synonyms: p38 kinase-Akt-MK2 complex
Functions: signal transduction
